Reaction: Alkylamine + Protein glutamine <-> NH3 + Protein N5-alkylglutamine (SABIO-RK)
KEGG Reaction: R03983